MNXR196307: ecgonine methyl ester:NADP+ oxidoreductase

Reaction: ecgonine methyl ester (MNXM1104153) + NADP(+) (MNXM5) = ecgonone methyl ester (MNXM1372615) + H(+) (MNXM1) + NADPH (MNXM738702)
Mass and charge balanced.
EC numbers: 1.1.1.334 (methylecgonone reductase)

The same reaction in each source database:
- KEGG R10114 (ecgonine methyl ester:NADP+ oxidoreductase): Ecgonine methyl ester + NADP+ <=> Ecgonone methyl ester + NADPH + H+
- MetaCyc RXN-13587: ecgonine methyl ester + NADP+ <=> methyl ecgonone + NADPH + 2 H+
- Rhea 34211: ecgonine methyl ester + NADP(+) = ecgonone methyl ester + NADPH + H(+)
- SABIO-RK 14239: H+ + NADPH + Ecgonone methyl ester = NADP+ + Ecgonine methyl ester
